EC 3.4.11.21, aspartyl aminopeptidase (SABIO-RK enzyme)
Other names: EC Classification 3.4.11.21
Class: Hydrolases > Acting on peptide bonds (peptide hydrolases) > Aminopeptidases

Reactions measured:
- H2O + Aspartic acid-p-nitroanilide <-> L-Aspartate + 4-Nitroaniline
- H2O + Angiotensin II <-> L-Aspartate + Angiotensin III